1-hexadecanoyl-2,3-di-(9Z)-octadecenoyl-sn-glycerol (cpd40635) in ModelSEED biochemistry

formula C55H102O6, charge 0; SMILES CCCCCCCC/C=C\CCCCCCCC(=O)OC[C@@H](COC(=O)CCCCCCCCCCCCCCC)OC(=O)CCCCCCC/C=C\CCCCCCCC; InChIKey JFISYPWOVQNHLS-VJYDLUETSA-N

Synonyms: (2R)-3-(hexadecanoyloxy)propane-1,2-diyl (9Z,9'Z)bis-octadec-9-enoate; 1-hexadecanoyl-2,3-di-(9Z-octadecenoyl)-sn-glycerol; TG(16:0/18:1(9Z)/18:1(9Z))[iso3]; TG(16:0/18:1/18:1)[iso3]; TG[16:0/18:1(omega-9)/18:1(omega-9)]

ChEBI 75847

Consumed in:
- H2O + 1-hexadecanoyl-2,3-di-(9Z)-octadecenoyl-sn-glycerol => H+ + Palmitate + 2,3-di-(9Z)-octadecenoyl-sn-glycerol (rxn50810)
- H2O + 1-hexadecanoyl-2,3-di-(9Z)-octadecenoyl-sn-glycerol => H+ + Oleate + 1-hexadecanoyl-3-(9Z)-octadecenoyl-sn-glycerol (rxn50846)